Participants:
- a sphingomyelin [sphingomyelin d18:1] (inside): CHEBI:17636; formula C24H48N2O6PR, charge 0; SMILES *C(=O)N[C@@H](COP(=O)([O-])OCC[N+](C)(C)C)[C@H](O)/C=C/CCCCCCCCCCCCC
- a sphingomyelin [sphingomyelin d18:1] (outside): CHEBI:17636; formula C24H48N2O6PR, charge 0; SMILES *C(=O)N[C@@H](COP(=O)([O-])OCC[N+](C)(C)C)[C@H](O)/C=C/CCCCCCCCCCCCC
Reaction SMILES (left to right): *C(=O)N[C@@H](COP(=O)([O-])OCC[N+](C)(C)C)[C@H](O)/C=C/CCCCCCCCCCCCC>>*C(=O)N[C@@H](COP(=O)([O-])OCC[N+](C)(C)C)[C@H](O)/C=C/CCCCCCCCCCCCC
Status: approved, transport across a membrane, chemically balanced.

Enzymes curated in Swiss-Prot (5 proteins, 3 organisms):
- Homo sapiens (Human): PLTP, Phospholipid transfer protein (P55058; physiological direction left-to-right; experimental; PMID:9132017); TMEM63B, Mechanosensitive cation channel TMEM63B (Q5T3F8; by similarity)
- Mus musculus (Mouse): Pltp, Phospholipid transfer protein (P55065; physiological direction left-to-right; by similarity); Tmem63b, Mechanosensitive cation channel TMEM63B (Q3TWI9; experimental; PMID:39424995)
- Plasmodium falciparum (isolate 3D7): PF3D7_0104200, StAR-related lipid transfer protein (Q8I298; experimental; PMID:24043620)

Literature: PMID:10079112, PMID:9132017

These participants make up RHEA:39727: a sphingomyelin(in) = a sphingomyelin(out)
Specific form of: an N-(acyl)-sphingosylphosphocholine(in) = an N-(acyl)-sphingosylphosphocholine(out) (RHEA:43776)
